Pathway: glycogen biosynthesis
Organism: Mycolicibacterium gilvum (strain PYR-GCK) (Mycobacterium gilvum (strain PYR-GCK))

Class: Glycan biosynthesis

Member: Glucose-1-phosphate adenylyltransferase, gene glgC (Mflv_2193), UniProt A4T8X4, EC 2.7.7.27
  alpha-D-glucose 1-phosphate + ATP + H(+) = ADP-alpha-D-glucose + diphosphate [RHEA:12120]
  Evidence for the pathway: by sequence model
Member: Maltokinase, gene mak (Mflv_1087), UniProt A4T432, EC 2.7.1.175
  D-maltose + ATP = alpha-maltose 1-phosphate + ADP + H(+) [RHEA:31915]
  Function: Catalyzes the ATP-dependent phosphorylation of maltose to maltose 1-phosphate. Is involved in a branched alpha-glucan biosynthetic pathway from trehalose, together with TreS, GlgE and GlgB (By similarity).
